Chlorophyll biosynthesis (light-independent) in Pleurozium schreberi (Schreber's big red stem moss) (Calliergonella schreberi)

Class: Porphyrin-containing compound metabolism

Member: Light-independent protochlorophyllide reductase subunit B, gene chlB, UniProt P37854, EC 1.3.7.7
  chlorophyllide a + oxidized 2[4Fe-4S]-[ferredoxin] + 2 ADP + 2 phosphate = protochlorophyllide a + reduced 2[4Fe-4S]-[ferredoxin] + 2 ATP + 2 H2O [RHEA:28202]
  Cofactors: [4Fe-4S] cluster
  Location: Plastid, chloroplast
